# SYN3
Type: protein
Organism: Homo sapiens
Identifier: O14994
Protein name: Synapsin-3

Curated causal relations that act on it:
- CDK1 (Cyclin-dependent kinase 1) up-regulates SYN3 by phosphorylation at Ser470 (PQGQQPLsPQSGSPQ).
  Evidence (PMID 14732590; Homo sapiens): A rare, missense polymorphism, s470n, was identified in the synapsin iii gene and appeared more frequently in individuals with schizophrenia than in controls. Ser470, was determined to be a substrate for mitogen-activated protein kinase, a downstream effector of neurotrophin action.
- MAPK3 (Mitogen-activated protein kinase 3) up-regulates SYN3 by phosphorylation at Ser470 (PQGQQPLsPQSGSPQ).
  Evidence (PMID 14732590; Homo sapiens): A rare, missense polymorphism, s470n, was identified in the synapsin iii gene and appeared more frequently in individuals with schizophrenia than in controls. Ser470, was determined to be a substrate for mitogen-activated protein kinase, a downstream effector of neurotrophin action.
- PKA (protein family: PRKACA, PRKACG, PRKACB) down-regulates the activity of SYN3 by phosphorylation.
  Evidence (PMID 10571231; Homo sapiens): Synapsins are exclusively localized to synaptic vesicles, which they coat as peripheral membrane proteins; they probably constitute one of the most abundant neuronal PKA substrates. Our study reveals an unexpectedly dynamic state of synapsins in nerve terminals: any changes in PKA or CaM Kinase I activity will modulate the amount of synapsin on synaptic vesicles. PKA Activation Triggers Synapsin Dissociation